RAB11FIP2 (Homo sapiens): relations recorded in PhosphoSitePlus

RAB11FIP2 has its phosphorylation controlled by MARK2 [PMID 16775013, 20071362, 21712546, 22496350, 22553350, 22617229 and 8 more].